MNXR191764: reaction in the MetaNetX namespace

Reaction: a mycofactocinol + (1S,4R)-1-hydroxylimonen-2-one = a mycofactocinone + (1S,2S,4R)-limonene-1,2-diol
Not balanced or not checked.
Compounds:
- a mycofactocinol (MNXM1134531; metacycM:Mycofactocinols), C19H26NO8*, charge 0, SMILES [*]O[C@H]1[C@H](O)[C@@H](O)[C@H](OC2=CC=C(CC3NC(O)=C(O)C3(C)C)C=C2)O[C@@H]1CO
- (1S,4R)-1-hydroxylimonen-2-one (MNXM733087; chebi:38249), C10H16O2, charge 0, SMILES C=C(C)[C@@H]1CC[C@](C)(O)C(=O)C1
- a mycofactocinone (MNXM1134532; metacycM:Mycofactocinones), C19H24NO8*, charge 0, SMILES [*]O[C@H]1[C@H](O)[C@@H](O)[C@H](OC2=CC=C(CC3NC(=O)C(=O)C3(C)C)C=C2)O[C@@H]1CO
- (1S,2S,4R)-limonene-1,2-diol (MNXM732006; chebi:18515), C10H18O2, charge 0, SMILES C=C(C)[C@@H]1CC[C@](C)(O)[C@@H](O)C1
EC numbers: 1.1.98

The same reaction in each source database:
- MetaCyc RXN-9410: (1S,2S,4R)-limonene-1,2-diol + a mycofactocinone => (1S,4R)-1-hydroxymenth-8-en-2-one + a mycofactocinol
